Regulon: SmtB regulon
Species: Thermosynechococcus elongatus BP-1
Database: RegPrecise 3
Biological process: Zinc resistance
Effector: Zinc ion, (Zn2+)
Regulator family: ArsR
Regulator locus tag: tlr1018
Regulog: SmtB - Cyanobacteria
Regulator type: Transcription factor
Regulation mode: repressor
Size: 1 genes in 1 operons
Method: comparative genomics reconstruction; positions are relative to the first gene's start codon

Regulated operons:
- smtA. Site: GACGTATGAACAGTTGTTCAAGTATA at -79 (score 5.9). Genes: smtA (tsl1016 (deprecated)): Metallothionein.
